Ortholog: E3 ubiquitin-protein ligase listerin
KEGG ortholog K22377
Symbol: LTN1
EC: 2.3.2.27

## Functional classification
  KEGG Orthology (KO) > Brite Hierarchies > Protein families: genetic information processing > Ribosome biogenesis
  KEGG Orthology (KO) > Brite Hierarchies > Protein families: genetic information processing > Ubiquitin system
  Enzymes > 2. Transferases > 2.3  Acyltransferases > 2.3.2  Aminoacyltransferases > 2.3.2.27  RING-type E3 ubiquitin transferase
  Ribosome biogenesis > Eukaryotic type > Pre-60S particles > Ribosome quality control proteins
  Ubiquitin system > Ubiquitin ligases (E3) > Single Ring-finger type E3 > Other single Ring-finger type E3

## Genes in model organisms
  Homo sapiens (human): LTN1
  Mus musculus (house mouse): Ltn1
  Drosophila melanogaster (fruit fly): Ltn1
  Caenorhabditis elegans (nematode): Y54E10A.11
  Saccharomyces cerevisiae (budding yeast): RKR1
  Arabidopsis thaliana (thale cress): AT5G58410
  Rattus norvegicus (rat): Ltn1
  Danio rerio (zebrafish): ltn1
  Schizosaccharomyces pombe (fission yeast): rkr1
  Oryza sativa japonica (Japanese rice): 4327816

## Cross-references
  COG: COG5219

## References
  Shao S et al. Listerin-dependent nascent protein ubiquitination relies on ribosome subunit dissociation. Mol Cell 50:637-48 (2013) PMID:23685075
